pyrimidine ribonucleosides salvage I (MetaCyc pathway; reactions matched in BKMS-react)

1. cytidine + H2O = uridine + NH3
   enzyme: cytidine deaminase (EC 3.5.4.5) [Homo sapiens CDA; Mus musculus Cda; Saccharomyces cerevisiae S288C CDD1; Escherichia coli K-12 cdd; Arabidopsis thaliana CDA1, CDA2, CDA3, CDA5, CDA6, CDA7, CDA8; Bacillus subtilis subsp. subtilis str. 168 cdd]
   note: natural substrates
   ids: KEGG R01878; MetaCyc CYTIDEAM2-RXN; SABIO-RK 89; BRENDA BR22742
2. ATP + cytidine = ADP + CMP
   enzyme: cytidine kinase (EC 2.7.1.213); uridine/cytidine kinase (EC 2.7.1.48) [Homo sapiens UCK1, UCK2, UCKL1; Mus musculus Uck1, Uck2, Uckl1; Saccharomyces cerevisiae S288C DAS2, URK1; Escherichia coli K-12 udk; Arabidopsis thaliana UKL1, UKL2, UKL3, UKL4, UKL5; Bacillus subtilis subsp. subtilis str. 168 udk]; deoxycytidine kinase (EC 2.7.1.74) [Homo sapiens DCK, TK2; Mus musculus Dck, Tk2; Bacillus subtilis subsp. subtilis str. 168 dck]; 2'-deoxyadenosine kinase (EC 2.7.1.76) [Homo sapiens DCK, DGUOK; Mus musculus Dck, Dguok; Bacillus subtilis subsp. subtilis str. 168 dck]; broad specificity nucleoside kinase (EC 2.7.1.B20); deoxynucleoside kinase (EC 2.7.1.145)
   note: natural substrates
   ids: KEGG R00513; MetaCyc CYTIKIN-RXN; SABIO-RK 212; BRENDA BR51546
3. ATP + uridine = ADP + UMP
   enzyme: thymidine kinase (EC 2.7.1.21) [Homo sapiens TK1, TK2; Mus musculus Tk1, Tk2; Escherichia coli K-12 tdk; Arabidopsis thaliana TK1A, TK1B; Bacillus subtilis subsp. subtilis str. 168 tdk]; cytidine kinase (EC 2.7.1.213); uridine/cytidine kinase (EC 2.7.1.48) [Homo sapiens UCK1, UCK2, UCKL1; Mus musculus Uck1, Uck2, Uckl1; Saccharomyces cerevisiae S288C DAS2, URK1; Escherichia coli K-12 udk; Arabidopsis thaliana UKL1, UKL2, UKL3, UKL4, UKL5; Bacillus subtilis subsp. subtilis str. 168 udk]; broad specificity nucleoside kinase (EC 2.7.1.B20); uracil phosphoribosyltransferase (EC 2.4.2.9) [Saccharomyces cerevisiae S288C FUR1; Escherichia coli K-12 upp; Arabidopsis thaliana UKL3, UKL4, UKL5, UPP; Bacillus subtilis subsp. subtilis str. 168 pyrR, upp]; deoxynucleoside kinase (EC 2.7.1.145)
   note: natural substrates
   ids: KEGG R00964; MetaCyc URIDINEKIN-RXN; SABIO-RK 85; BRENDA BR47782
Gene names in square brackets are Swiss-Prot proteins with that EC number.